MTR (5-methyltetrahydrofolate-homocysteine methyltransferase)
Signalling relations curated in SPIKE. Organism: Homo sapiens.

Interacts with: TSC22D1 (Y2H) [PMID 17145710, 17353931]